EC 1.1.1.240: N-acetylhexosamine 1-dehydrogenase

Reaction catalysed:
- N-acetyl-alpha-D-glucosamine + NAD(+) + H2O = N-acetyl-D-glucosaminate + NADH + 2 H(+)
Comments:
- Also acts on N-acetylgalactosamine and, more slowly, on N-acetylmannosamine.
- Anomeric specificity was tested with N-acetyl-D-glucosamine, and it was shown that the enzyme is specific for the alpha anomer.
Class: Oxidoreductases (EC 1.-.-.-) > Acting on the CH-OH group of donors (EC 1.1.-.-) > With NAD(+) or NADP(+) as acceptor (EC 1.1.1.-)
Rhea reactions: N-acetyl-alpha-D-glucosamine + NAD(+) + H2O = N-acetyl-D-glucosaminate + NADH + 2 H(+) (RHEA:23144)
